NOS1AP (Homo sapiens): relations recorded in Comparative Toxicogenomics Database
Pathway Commons computed the links between genes from records about chemicals. Many just mean that two genes share a chemical or a treatment in the cited papers.

NOS1AP has its expression controlled by PON1 [PMID 21673326].
NOS1AP is affected by 17beta-estradiol [PMID 31614463]; Arsenic [PMID 25304211]; CGP 52608 [PMID 28238834]; N(alpha)-methyl-L-tryptophan [PMID 31054353]; N,N-diethyl-m-toluamide [PMID 27091632]; Resveratrol [PMID 23557933]; aflatoxin B1 [PMID 27153756]; amiodarone [PMID 19774075]; benzo[a]pyrene [PMID 26238291, 27901495, 32234424]; caffeine [PMID 35688186]; copper(II) sulfate [PMID 19549813]; coumarin [PMID 35688186]; dicrotophos [PMID 28302478]; gold molecular entity [PMID 34973136]; paracetamol [PMID 29067470]; sunitinib [PMID 31533062]; valproic acid [PMID 29154799].
NOS1AP is in a complex with RORA.